Reaction: KDO 2 lipid IV A kt with laurate + Dodecanoyl-[acyl-carrier protein] = KDO 2 lipid A + acyl carrier protein
Not balanced or not checked.

The same reaction in each source database:
- BiGG: Acyl carrier protein + KDO 2  lipid  A = Dodecanoyl-ACP (n-C12:0ACP) + KDO 2  lipid IV A  kt with laurate

Names: Endotoxin Synthesis myristoyl transferase

Source identifiers: BiGG EDTXS2_kt
MetaNetX MNXR156135
